Pathway figure: Bioactivities and mechanisms of natural medicines in the management of pulmonary arterial hypertension
Paper: Bioactivities and mechanisms of natural medicines in the management of pulmonary arterial hypertension. Zhijie Yu, et al. Chin Med. 2022;17:13. PMC8760698, F2
Possible Homo sapiens genes, matched automatically to the figure's text: BMPR2, ILK, NOTCH1, PFKFB3, MYC, PAH, APLN, HMOX1, NOS3

Caption: Signalling pathway of glycolysis in PAH. Cocultivation of PASMCs and HPAECs promotes endothelial regeneration and collagen synthesis through BMPR2-Notch1-mediated glycolysis, resulting in the development of PAH. BMPR2 activated Notch1 via mediating the activation of ILK. Meanwhile, APLN, HMOX1 and NOS3 are MYC targets of transcription, those gene of upregulation induced HPAECs proliferation. PASMCs pulmonary arterial smooth muscle cells, HPAECs human pulmonary arterial endothelial cells, BMPR2 bone morphogenetic protein receptor 2, ILK Integrin-linked kinase, N1ICD Notch1 intracellular domain, PFKFB3 6-phosphofructo-2-kinase/fructose-2,6-bisphosphatase 3
